small acid-soluble spore protein I (minor)
KEGG ortholog K06426
Symbol: sspI

Functional classification
* KEGG Orthology (KO) > Not Included in Pathway or Brite > Unclassified: signaling and cellular processes > Cell growth

Genes in model organisms
* Bacillus subtilis subsp. subtilis 168: sspI

Cross-references
* COG: COG5856
